Regulation of the FoxO1/3 activity by phosphorylation
SCP4: A Small Nuclear Phosphatase Having a Big Effect on FoxOs in Gluconeogenesis. X. Charlie Dong. Diabetes. 2018 Jan;67(1):23-25. PMC5741148, F1

Regulation of the FoxO1/3 activity by phosphorylation. FoxO transcription factors, including FoxO1/3, are tightly regulated by phosphorylation and dephosphorylation events. Upon insulin stimulation, AKT is activated by the upstream signaling pathway IR → IRS → PI3K → PDK1/mTORC2. The activated AKT kinase regulates numerous target proteins including FoxO1 and FoxO3a through phosphorylation. The Akt phosphorylation of FoxOs, especially at Ser256 (FoxO1) and Ser253 (FoxO3a), is inhibitory. Phosphorylated FoxOs are subject to binding with 14-3-3 scaffold proteins and nuclear exclusion. When SCP4 has access to phosphorylated FoxO1/3a (Ser256/Ser253) that are not bound by 14-3-3, FoxO1/3a can be dephosphorylated and reactivated in the nucleus. As a result, hepatic gluconeogenic genes, including PEPCK and G6PC, are induced. It is also expected that other FoxO-regulated processes are activated by SCP4 as well.

Automatic matches of the figure's words to Homo sapiens gene names (unchecked): PDK1, IRS4, IRS1, IRS2, FOXO1, FOXO3, F3
